Ffar3
Organism: Mus musculus
Protein name: Free fatty acid receptor 3

Ligands in cell-cell communication lists:
- 3-Hydroxybutyric acid: listed by MEBOCOST; metabolite receptor; PMID 31685604, 21518883
- Agt (Angiotensinogen): listed by NicheNet v1; predicted
- Avp (Vasopressin-neurophysin 2-copeptin): listed by NicheNet v1; predicted
- Butyric acid: listed by MEBOCOST; metabolite receptor
- Cck (Cholecystokinin): listed by NicheNet v1; predicted
- Edn1 (Endothelin-1): listed by NicheNet v1; predicted
- Edn2 (Endothelin-2): listed by NicheNet v1; predicted
- Edn3 (Endothelin-3): listed by NicheNet v1; predicted
- F2 (Prothrombin): listed by NicheNet v1; predicted
- Gast (Gastrin): listed by NicheNet v1; predicted
- Gcg (Pro-glucagon): listed by NicheNet v1; predicted
- Ghrl (Appetite-regulating hormone): listed by NicheNet v1; predicted
- Gnrh1 (Progonadoliberin-1): listed by NicheNet v1; predicted
- Grp (Gastrin-releasing peptide): listed by NicheNet v1; predicted
- Hcrt (Hypocretin neuropeptide precursor): listed by NicheNet v1; predicted
- Nmb (Neuromedin-B): listed by NicheNet v1; predicted
- Npff (Pro-FMRFamide-related neuropeptide FF): listed by NicheNet v1; predicted
- Nts (Neurotensin/neuromedin N): listed by NicheNet v1; predicted
- Oxt (Oxytocin-neurophysin 1): listed by NicheNet v1; predicted
- Pmch (Pro-MCH): listed by NicheNet v1; predicted
- Prok1 (Prokineticin-1): listed by NicheNet v1; predicted
- Propionic acid: listed by MEBOCOST; metabolite receptor
- Qrfp (Orexigenic neuropeptide QRFP): listed by NicheNet v1; predicted
- Saa1 (Serum amyloid A-1 protein): listed by NicheNet v1; predicted
- Trh (Pro-thyrotropin-releasing hormone): listed by NicheNet v1; predicted
- Uts2 (Urotensin-2): listed by NicheNet v1; predicted
- Uts2b (Urotensin-2B): listed by NicheNet v1; predicted
- Xcl1 (Lymphotactin): listed by NicheNet v1; predicted